# Multiple coagulation factor deficiency protein 2 (gene MCFD2, UniProt Q8NI22, HMDBP07789, locus 2p21); also called Neural stem cell-derived neuronal survival protein

Organism: Homo sapiens
Location: Golgi apparatus; Endoplasmic reticulum; Endoplasmic reticulum-Golgi intermediate compartment
General function: Involved in calcium ion binding
Specific function: The MCFD2-LMAN1 complex forms a specific cargo receptor for the ER-to-Golgi transport of selected proteins. Plays a role in the secretion of coagulation factors

## Associated metabolites
Calcium

## Gene Ontology
Function: ion binding; cation binding; calcium ion binding; metal ion binding; binding

## References
PMID 14702039, PMID 15815621, PMID 15489334, PMID 17974005, PMID 12717434, PMID 18590741